A) A model depicting the regulation of apoptosis through the TNF pathway and B) Simulation of the signaling process
Understanding the Mechanism of Cell Death in Gemcitabine Resistant Pancreatic Ductal Adenocarcinoma: A Systems Biology Approach. Imlimaong Aier, et al. Curr Genomics. 2019 Nov;20(7):483-490. PMC7327974, F3

A) A model depicting the regulation of apoptosis through the TNF pathway and B) Simulation of the signaling process. Exhaustion of TNF results in the deactivation of IKK, which prevents NF-κB from continuing the oscillation cycle. In its inhibited state, NF-κB is unable to regulate XIAP, thus halting the inhibition of CAS9 and CAS3. The increasing CAS3 signal indicates cell death. (A higher resolution / colour version of this figure is available in the electronic copy of the article).

Text mining of the figure suggests these Homo sapiens genes: EGF, VEGFA, TNF, KDR, EGFR, BAD, MTOR, BAX, CYCS
